MIR3919 (Homo sapiens): relations recorded in Comparative Toxicogenomics Database

MIR3919 is affected by sodium arsenite [PMID 29207610].